# Recilisib sodium (USAN)
KEGG drug D10376

[Properties]
  Formula: C16H12ClO4S. Na
  Exact mass: 358.0043
  Mol weight: 358.77

[Efficacy]
  Radioprotector

[Cross-references]
  CAS: 922139-31-9
  PubChem: 172232469
